Reaction: p-Nitrophenyl-alpha-D-glucoside <-> 1,5-Anhydro-D-fructose + p-Nitrophenol (SABIO-RK)
MetaNetX Reaction: MNXR133619

Gracilariopsis sp.: exo-(1->4)-alpha-D-glucan lyase (EC 4.2.2.13).
  - p-Nitrophenyl-alpha-D-glucoside => p-Nitrophenol + 1,5-Anhydro-D-fructose; rate law Michaelis-Menten; pH 6, 30 °C; concentration(p-Nitrophenyl-alpha-D-glucoside) 0.0006 to 0.006 M, kcat/Km(p-Nitrophenyl-alpha-D-glucoside) 190 M^-1 s^-1, pKa 7.18, kcat 0.4 s^-1, Km(p-Nitrophenyl-alpha-D-glucoside) 0.0021 M
Also curated for: Gracilariopsis sp. EC 4.2.2.13 exo-(1->4)-alpha-D-glucan lyase (PMID 14596624).